Candidate Homo sapiens genes, from OCR of the figure and alias matching: MDM2, VEGFA, LAMC1, PIK3R3, TGFBR1, MAPKAPK2, SOS1, ADAR, BBC3, PIAS3, FZD6, RRM2, FZD3, RB1, MAPK3, GRB2, PTCH2, STK4, TP73, FADD, EIF4EBP1, E2F3, FGF9, CCND2, ETS1, CASP3, MMP2, CCDC6, ARNT2, SERPINE1, ATR, ARNT, CCNE1, TGFBR2, FN1, BMP2, TPR, PPP3R1, EP300, FGF14, GAB1, TPM3, RHO, CRKL, PTK2, NFKB1, IGF1R, ABL1, RARA, FGFR1, APPL1, MAX, PAK2, CEBPA, KRAS, EGFR, ITGB1, HIF1A, ACTN4, RELA, RUNX1, PIK3R1, MMP1, BCL2, TRAF4, FZD7, ZFHX3, ATM, THBS1, KIT, SESN2, CCNG1, HSP90AB1, XIAP, PAK3, FGF2, HMGA2, CCNB1, GLI2, ZMAT3, CCND1, PTGS2, ACY1, HSP90B1, JUN, PRKCA, TP53, COL4A2, FOS, FOXO1, CREBBP, STAT3, TCF7L2, E2F1, SMAD4, PAK4, LAMB3, IGFBP3, FGFR2, CRK, BAX, LAMB2, ABL2, CAMK2G, AR, HHIP, PIK3CB, CDKN2A, RAC1, SMO, APBB2, MAPK1, SESN3, RRM2B, RPS6KB1, TRAF6, MYC, PTEN, MTOR, RASSF5, CBL, CTNNB1, FZD4, IKBKB, ITGAV, CDK4, FZD2, E2F2, COL4A1, SHC4, IGF1, BCL2L1, PPARD, SLC2A1

Caption: Network of the miRNAs with the target genes related to “pathways in cancer”, “p53 signaling pathway”, and “ErbB signaling pathway” terms from the KEGG database using miRNet software (version 2.0, https://www.mirnet.ca). miRNA-target gene network which derived from the differentially expressed miRNAs from pleomorphic adenoma portion (PA of CXPA) and carcinoma portion of carcinoma ex pleomorphic adenoma (CA) (A), and conventional pleomorphic adenoma versus PA/CA of CXPA (B).
Paper: Identification of differentially expressed microRNAs as potential biomarkers for carcinoma ex pleomorphic adenoma. Hyojin Kim, et al. Sci Rep. 2022;12:13383. PMC9352753, F3
Pathway figure: Identification of differentially expressed microRNAs as potential biomarkers for carcinoma ex pleomorphic adenoma
